3-phosphooligo-deoxyribonucleotides (cpd36388) in ModelSEED biochemistry

formula C5H7O9P2R2, charge -3; SMILES *OP(=O)([O-])OC[C@H]1O[C@@H](*)C[C@@H]1OP(=O)([O-])[O-]

Synonyms: a 3' phosphooligo-deoxyribonucleotide

MetaCyc 3-phosphooligo-deoxyribonucleotides

Formed in:
- H2O + Double-Stranded-DNAs <=> 5-Dephospho-DNA + 3-phosphooligo-deoxyribonucleotides (rxn47130, EC 3.1.22.1)
- H2O + DNA-Holder <=> Deoxynucleoside 3'-phosphate + 3-phosphooligo-deoxyribonucleotides (rxn47359, EC 3.1.22.2)